Phosphorylation of HH pathway components after 15 min treatment
Phosphoproteomics of short-term hedgehog signaling in human medulloblastoma cells. Tamara Scheidt, et al. Cell Commun Signal. 2020;18:99. PMC7310537, F6

Phosphorylation of HH pathway components after 15 min treatment. a SAG impairs GLI phosphorylation after 15 min stimulation. b Vismodegib binding induces delocalization of Smoothened in the primary cilium. c Heatmap of regulated and identified phosphosites after 15 min SAG and vismodegib treatment. Blue and red ellipses, phosphosites down- or upregulated compared to control. All quantified phosphopeptides of phosphoproteins after 15 min treatment assigned to sonic hedgehog signaling search were considered for the heatmap without applying any cutoff value. SAG/DMSO represents the ratio determined by the mean of the proteome-normalized intensities detected after SAG treatment (N = 3) divided by the mean of proteome-normalized intensities after DMSO (N = 3). Vismo/DMSO represents the ratio determined by the mean of proteome-normalized intensities detected after vismodegib treatment (N = 3) divided by the mean of proteome-normalized intensities after DMSO (N = 3). Significantly regulated phosphopeptides between SAG and vismodegib treatment are highlighted in bold

Candidate Homo sapiens genes, from OCR of the figure and alias matching: SUFU, IFT140, PSMD4, INPP5E, PSMD1, PRKCA, PRKAR2A, IFT88, ADCY3, SMO, PRKACA, PSMD11, SAG, EVC, GLI2, MTOR, GRK2, IFT172, CUL3
Candidate Mus musculus genes, from OCR of the figure and alias matching: Sufu, Ift140, Psmd4, Inpp5e, Psmd1, Prkca, Prkar2a, Ift88, Adcy3, Smo, Prkaca, Psmd11, Sag, Evc, ti, Gli2, Mtor, Grk2, Ift172, Cul3
